Summary of pathway analysis offers a metabolomics view, which displays all matched pathways as circles
Untargeted Metabolomics Reveals Predominant Alterations in Lipid Metabolism Following Light Exposure in Broccoli Sprouts. Mariateresa Maldini, et al. Int J Mol Sci. 2015 Jun;16(6):13678-13691. PMC4490517, F4

(A) Summary of pathway analysis offers a metabolomics view, which displays all matched pathways as circles. The color and size of each circle is based on the p value and pathway impact value, respectively. Please refer to for numerical details; (B) Representation of the steroid biosynthetic pathway. In red, the metabolites that increased in broccoli sprouts grown under conditions of continuous light, compared with the metabolites in sprouts grown under conditions of continuous dark. In blue, the KEGGS numbers are reported for each metabolite in the same pathway that do not appear to be altered; (C) Summary of the major metabolic pathways altered in broccoli sprouts grown under conditions of continuous light, compared with the metabolites in sprouts grown under conditions of continuous dark. False Discovery Rate (FDR*) and p-value * from MPINet []; p-value # and Q-value # from IMPaLA []; impact scores for the topological analysis using relative betweeness centrality from MetPA [].
